Reaction: NADH + Vitamin K = NAD(+) + Reduced Vitamin K
Not balanced or not checked.
Compounds:
- NADH (MNXM10; chebi:57945), C21H27N7O14P2, charge -2, SMILES NC(=O)C1=CN([C@@H]2O[C@H](COP(=O)([O-])OP(=O)([O-])OC[C@H]3O[C@@H](N4C=NC5=C4N=CN=C5N)[C@H](O)[C@@H]3O)[C@@H](O)[C@H]2O)C=CC1
- Vitamin K (MNXM4872; keggC:C01628), C11H7O2*, charge 0, SMILES [*]C1=C(C)C(=O)C2=C(C=CC=C2)C1=O
- NAD(+) (MNXM8; chebi:57540), C21H26N7O14P2, charge -1, SMILES NC(=O)C1=CC=C[N+]([C@@H]2O[C@H](COP(=O)([O-])OP(=O)([O-])OC[C@H]3O[C@@H](N4C=NC5=C4N=CN=C5N)[C@H](O)[C@@H]3O)[C@@H](O)[C@H]2O)=C1
- Reduced Vitamin K (MNXM9084; chebi:8784), C11H9O2*, charge 0, SMILES [*]C1=C(C)C(O)=C2C=CC=CC2=C1O

The same reaction in each source database:
- KEGG: Vitamin K + NADH + H+ <=> Reduced Vitamin K + NAD+
- ModelSEED: NADH + H+ + Vitamin K = NAD + Reduced Vitamin K

Names: NADH:(quinone-acceptor) oxidoreductase; R03643; NAD(P)H dehydrogenase (quinone)
EC numbers: 1.6.5.2 (NAD(P)H dehydrogenase (quinone))
Source identifiers: KEGG R03643, ModelSEED rxn06429
MetaNetX MNXR108322
